# ZNF425 (zinc finger protein 425)

Organism: Homo sapiens
Source: CollecTRI2
Regulator class: DNA-binding transcription factor
Content: signed links from curated resources and from text mining of abstracts (ExTRI2); counts in brackets are statements of an increase or a decrease

Repressed targets (1):
- SRF (serum response factor): ExTRI2; PMID 21266108
